# Short stature with nonspecific skeletal abnormalities
KEGG disease H02681
Category: Congenital malformation

Short stature with nonspecific skeletal abnormalities (SNSK) is characterized by short stature  defined as a height less than 2 SD below normal, no endocrine abnormalities. SNSK is caused by heterozygous mutation in the NPR2 gene.

[Genes]
  NPR2 (natriuretic peptide receptor 2)

[Pathways]
  cGMP-PKG signaling pathway (hsa04022)
  Vascular smooth muscle contraction (hsa04270)

[Networks]
  Hormone/cytokine signaling (nt06325)

[Classification]
  Human diseases in ICD-11 classification > 21 Symptoms, signs or clinical findings, not elsewhere classified > General symptoms, signs or clinical findings > General symptoms > MG44  Symptoms peculiar to infancy
  Pathway-based classification of diseases > Endocrine system > nt06325  Hormone/cytokine signaling

[Cross-references]
  ICD-11: MG44.14
  OMIM: 616255

[References]
  Amano N et al. Identification and functional characterization of two novel NPR2 mutations in Japanese patients with short stature. J Clin Endocrinol Metab 99:E713-8 (2014) PMID:24471569 [NPR2]
  Vasques GA et al. Heterozygous mutations in natriuretic peptide receptor-B (NPR2) gene as a cause of short stature in patients initially classified as idiopathic short stature. J Clin Endocrinol Metab 98:E1636-44 (2013) PMID:24001744 [NPR2]
